Relations of Homo sapiens DCT in Comparative Toxicogenomics Database, through Pathway Commons
Pathway Commons computed the links between genes from records about chemicals. Many just mean that two genes share a chemical or a treatment in the cited papers.

DCT has its expression controlled by AHR [PMID 20973933].
DCT is affected by (+)-artemisinic acid [PMID 23063590]; 2,3,7,8-tetrachlorodibenzodioxine [PMID 20973933]; 2-(2-amino-3-methoxyphenyl)chromen-4-one [PMID 28601556]; 2-palmitoylglycerol [PMID 37199045]; 5-fluorouracil [PMID 15205334]; Acetylglucosamine [PMID 18047607]; CGP 52608 [PMID 28238834]; Resveratrol [PMID 17460731]; S-(1,2-dichlorovinyl)-L-cysteine [PMID 35811015]; SB 203580 [PMID 28601556]; acrylamide [PMID 32763439]; aflatoxin B1 [PMID 27153756]; all-trans-retinoic acid [PMID 21934132, 23774253]; amentoflavone [PMID 17473463]; benzo[a]pyrene [PMID 27901495, 32234424]; bis(2-chloroethyl) sulfide [PMID 31785464]; bis(2-ethylhexyl) phthalate [PMID 31163220]; bisphenol A [PMID 31601247]; caffeine [PMID 18444173]; cannabidiol [PMID 28601556]; colforsin daropate hydrochloride [PMID 17460731, 28601556]; doxorubicin [PMID 15205334]; emodin [PMID 26972667]; formaldehyde [PMID 27905399]; fulvestrant [PMID 31601247].
DCT is affected by genistein [PMID 16705744, 18444173, 32186404]; methylisothiazolinone [PMID 31629900]; methylmercury chloride [PMID 34089799]; nickel atom [PMID 24768652, 25583101]; nickel sulfate [PMID 16780908]; paracetamol [PMID 29067470]; phorbol 13-acetate 12-myristate [PMID 15892717]; rotenone [PMID 29955902]; silicon dioxide [PMID 25895662]; trichostatin A [PMID 15892717]; xylitol [PMID 32275922].
DCT is in a complex with RORA.